Possible Homo sapiens genes, matched automatically to the figure's text: MS4A1, KRT20, CD22, TNFRSF17, IL2, STAT3, CARTPT, HOPX, CSF2, LAMC2, ANGPT2, VPS51, IL1B, SERPINE1, CCL2, PDCD1, RPL17, SNCA, SPATA2

Caption: Cellular mechanisms of CAR-T-cell therapy triggering CRS. IL-6 trans-signaling promoted the expansion and antitumor activity of CAR-T cells via the GP130/STAT3 pathway, while apoptosis and pyroptosis were found in tumor cells after CAR-T-cell therapy; monocytes, endogenous T cells, endothelial cells, and granulocyte were all activated
Paper: Signaling pathways in the regulation of cytokine release syndrome in human diseases and intervention therapy. Xia Li, et al. Signal Transduct Target Ther. 2021;6:367. PMC8526712, F3
Pathway figure: Signaling pathways in the regulation of cytokine release syndrome in human diseases and intervention therapy
